Mucosa-associated lymphoid tissue translocation gene 1 (MALT1) in glioblastoma (GBM) and its role in nuclear factor kappa-B (NFKB) activation
A novel mucosa-associated lymphoid tissue translocation gene 1-related immune prognostic signature and targeted drug screening for glioblastoma. Hui Li, et al. Brain Circ. 2026;12(1). PMC12974933, F1

Mechanism of mucosa-associated lymphoid tissue translocation gene 1 (MALT1) in glioblastoma (GBM) and its role in nuclear factor kappa-B (NF-κB) activation. MALT1 is a paracaspase involved in regulating the NF-κB signaling pathway, which plays a crucial role in GBM progression. MALT1 mediates the proteolytic cleavage of TNFAIP3 (A20), CYLD, and V-Rel reticuloendotheliosis viral oncogene homolog B (RelB), promoting the activation of NF-κB. The activation of NF-κB leads to the upregulation of genes involved in immunity, inflammation, cell proliferation, differentiation, and apoptosis, contributing to tumor proliferation and invasion

Possible Homo sapiens genes, matched automatically to the figure's text: TNF, BCR, BTK, MALT1, BCL10, RELA
